Reaction: chloride + 5-chloro-2-methyl-dienelactone = 2,3-dichloro-5-methyl-muconate
Mass and charge balanced.

The same reaction in each source database:
- ModelSEED: 2,3-dichloro-5-methyl-muconate = Cl- + 5-chloro-2-methyl-dienelactone

Names: RXN-10103.c

Source identifiers: ModelSEED rxn20857
MetaNetX MNXR175753
